A guide to immunometabolism for immunologists
A guide to immunometabolism for immunologists. Luke A. J. O’Neill, et al. Nat Rev Immunol. ;16(9):553-565. PMC5001910, Figure 3

Glycolysis occurs in M1-like macrophages in response to hypoxia-inducible factor 1α (HIF1α) activation. HIF1α not only promotes glycolysis but also induces the expression of genes that encode inflammatory cytokines, notably interleukin-1β (IL-1β). The glycolytic enzyme hexokinase 1 has also been shown to directly interact with and activate the NLRP3 inflammasome, leading to caspase 1 activation and the processing of pro-IL-1 β. In T cells, the glycolytic enzyme glyceraldehyde 3 phosphate dehydrogenase (GAPDH) binds to mRNA encoding interferon-γ (IFNγ) and represses its translation; the switch to glycolysis that occurs in response to T cell activation leads to the dissociation of GAPDH allowing for translation of IFNγ. Glycolysis is also crucial for the functioning of natural killer (NK), T helper 1 (TH1), TH2, TH17 and peripherally induced regulatory T (pTreg) cells. The pentose phosphate pathway branches off glycolysis and generates ribose for nucleotides for DNA and RNA synthesis, but also NADPH, for NADPH oxidase or for glutathione biosynthesis, promoting an antioxidant response. In human pTreg cells, the glycolytic enzyme enolase has been shown to promote their suppressive functions by regulating the expression of FOXP3 splicing variants containing exon 2 (FOXP3-E2). CARKL, carbohydrate kinase-like protein; NLRP3, NOD-, LRR- and pyrin domain-containing 3; PKM2, pyruvate kinase isoenzyme M2.

Automatic matches of the figure's words to Homo sapiens gene names (unchecked): GAPDH, IFNG, NLRP3, IL1B
